# Turofexorate isopropyl (USAN/INN)
KEGG drug D08277

## Properties
* Formula: C25H24F2N2O3
* Exact mass: 438.1755
* Mol weight: 438.47

## Efficacy
* Antidyslipidemia, Farnesoid X receptor (FXR) agonist

## Targets
* NR1H4 (FXR)

## Classification
* Target-based classification of drugs > Nuclear receptors > Thyroid hormone like receptors > Liver X receptor like receptor > NR1H4 (FXR)

## Comment
* Treatment of lipid disorders including hypertriglyceridemia and hypercholesterolemia

## Cross-references
* CAS: 629664-81-9
* PubChem: 96024964
* ChEBI: 177681
* PDB-CCD: 33Y[PDBj]
* LigandBox: D08277
